Mannosyl phosphorylinositol ceramide synthase CSH1-CSG2
Organism: Saccharomyces cerevisiae S288C
Complex Portal accession: CPX-1740
Also called: CSH1-CSG2; Csh1p-Csg2p

Catalyzes the addition of mannosyl to phosphorylinositol ceramide, and essential step in the synthesis of mannosylinositol phosphorylceramide. Function in the Golgi. Less active against IPC-B and IPC-C in comparison with Mannosyl phosphorylinositol ceramide synthase SUR1-CSG2 (CPX-1739).

Gene Ontology: mannosyltransferase activity (GO:0000030); mannosyltransferase complex (GO:0031501); mannosyl diphosphorylinositol ceramide metabolic process (GO:0006676); Golgi apparatus (GO:0005794)

Components:
CSG2 (Mannosyl phosphorylinositol ceramide synthase regulatory protein CSG2, UniProt P35206)
CSH1 (Mannosyl phosphorylinositol ceramide synthase CSH1, UniProt P38287)

EC: 2.4
Evidence: biological system reconstruction evidence based on inference from background scientific knowledge used in manual assertion (ECO:0005547)